Organism: Bacillus subtilis 168
Source: DBTBS 4.1
Positions: relative to the transcription start

Activated targets (6):
Operon acoABCL
  - acoA, acetoin dehydrogenase E1 component (TPP-dependent alpha subunit): site AAAAGACTGGCACACTTCTTGCATTTATAATGGTGAACCC at -34:+6, Ali NO, et al. (2001): PE HM
Operon levDEFG-sacC
  - levD, phosphotransferase system (PTS) fructose-specific enzyme IIA component: site ACTGTGTTGGCACGATCCTTGCATTATATATGGATGTACA at -35:+5, Martin I, et al. (1989): PE; Debarbouille M, et al. (1991): DB RG
Operon ptb-bcd-buk-lpdV-bkdAABB
  - ptb, phosphate BCFA and butyryl coenzyme A transferase: site TAAGAGCTGGCATGGAACTTGCATAATAAAAGGCGGAGTCGA at -34:+8, Debarbouille M, et al. (1999): PE
Operon rocABC
  - rocA, delta-1-pyrroline-5 carboxylate dehydrogenase: site AAGAAAATGGCATGATTCTTGCATTTTTATTCATATGCGA at -35:+5, Calogero S, et al. (1994): PE
Operon rocDEF
  - rocD, ornithine aminotransferase: site CTTGATTTGGCACAGAACTTGCATTTATATAAAGGGAAAG at -35:+5, Gardan R, et al. (1995): PE
- rocG, glutamate dehydrogenase: site CAAAAGCTGGTACGGATCTTGCATGATGATAAGGGTGAATCC at -34:+8, Belitsky BR & Sonenshein AL (1999): PE

Regulon: SigL regulon
RNA polymerase Sigma-54 factor (Sigma L)
Regulator gene: RNA polymerase sigma-54 factor (sigma-L)
Consensus sequence: TGGCACN(5)TTGCA
